Organism: Homo sapiens
Source: miRTarBase
Content: experimentally tested microRNA to target interactions; genes are those of the organism named

Weak evidence from HITS-CLIP, PMID 19536157 (3):
- HACD4 (3-hydroxyacyl-CoA dehydratase 4)
- SH3PXD2A (SH3 and PX domains 2A)
- HSD11B1L (hydroxysteroid 11-beta dehydrogenase 1 like)

Weak evidence from HITS-CLIP, PMID 21572407 (1):
DBT

Weak evidence from HITS-CLIP, PMID 23313552 (2):
MEAF6 MINK1

Weak evidence from HITS-CLIP, PMID 23824327 (9):
ARPC1B, CLPB, CNBP, FAM151B, NMNAT2, P3H2, PHF7, POMGNT1, TXNL4B

Weak evidence from HITS-CLIP, PMID 27418678 (3):
ERBB3, GRIK2, ZC3H12D

Weak evidence from HITS-CLIP, PMID 28735896 (1):
- ITPA (inosine triphosphatase)

Weak evidence from PAR-CLIP, PMID 20371350 (4):
- CCDC71L (coiled-coil domain containing 71 like)
- COL1A2 (collagen type I alpha 2 chain)
- RUNX3 (RUNX family transcription factor 3)
- TGOLN2 (trans-golgi network protein 2)

Weak evidence from PAR-CLIP, PMID 21572407 (1):
GIGYF1

Weak evidence from PAR-CLIP, PMID 22012620 (1):
CLASP1

Weak evidence from PAR-CLIP, PMID 22100165 (3):
ACP3, HOXD9, WNT9B

Weak evidence from PAR-CLIP, PMID 23446348 (9):
- ZFP30 (ZFP30 zinc finger protein)
- DFFA (DNA fragmentation factor subunit alpha)
- QSOX1 (quiescin sulfhydryl oxidase 1)
- ZBTB47 (zinc finger and BTB domain containing 47)
- KCNE3 (potassium voltage-gated channel subfamily E regulatory subunit 3)
- DIRAS2 (DIRAS family GTPase 2)
- ZNF799 (zinc finger protein 799)
- RAB3B (RAB3B, member RAS oncogene family)
- BAG5 (BAG cochaperone 5)

Weak evidence from PAR-CLIP, PMID 23592263 (42):
PPP6R1, RREB1, CITED4, DDA1, TEX261, RTN4R, RHOXF2B, TXLNA, TP53, MID1IP1, CXCL16, UBALD1, SETD1B, RCE1, MYL12A, LAMC1, ARL8A, CAPN15, STEAP3, ACTB, VSIR, FTSJ3, SERBP1, HEMK1, DDX39B,
PGPEP1, RAB15, FXR2, AGO2, MEN1, RUSF1, PLA2G2C, TRIM44, NACC1, CCNY, NEDD9, KLHL28, CCDC6, IGF1R, TM9SF3, GXYLT2, UNC5B

Weak evidence from PAR-CLIP, PMID 24398324 (1):
- SLC10A7 (solute carrier family 10 member 7)

Weak evidence from PAR-CLIP, PMID 26701625 (21):
- ARHGDIA (Rho GDP dissociation inhibitor alpha)
- ARL4C (ARF like GTPase 4C)
- ASB16 (ankyrin repeat and SOCS box containing 16)
- CD276 (CD276 molecule)
- CLU (clusterin)
- CPSF7 (cleavage and polyadenylation specific factor 7)
- DCXR (dicarbonyl and L-xylulose reductase)
- DOT1L (DOT1 like histone lysine methyltransferase)
- FBRS (fibrosin)
- GALNT10 (polypeptide N-acetylgalactosaminyltransferase 10)
- HOXA7 (homeobox A7)
- NAB2 (NGFI-A binding protein 2)
- NLE1 (notchless homolog 1)
- PLD3 (phospholipase D family member 3)
- POLR2E (RNA polymerase II, I and III subunit E)
- RAB1B (RAB1B, member RAS oncogene family)
- SCAMP4 (secretory carrier membrane protein 4)
- SECISBP2L (SECIS binding protein 2 like)
- TMEM51 (transmembrane protein 51)
- ZC3H7B (zinc finger CCCH-type containing 7B)
- ZNF251 (zinc finger protein 251)

Weak evidence from PAR-CLIP, PMID 27292025 (4):
TLN1, ERCC1, GSTO1, RNF40

microRNA: hsa-miR-6751-5p
